MNXR135578: reaction in the MetaNetX namespace

Reaction: H2 + all-trans-3,4-didehydrolycopene = all-trans-lycopene
Mass and charge balanced.
Compounds:
- H2 (MNXM1108018; chebi:18276), H2, charge 0, SMILES [H][H]
- all-trans-3,4-didehydrolycopene (MNXM2500; chebi:62474), C40H54, charge 0, SMILES CC(C)=C/C=C/C(C)=C/C=C/C(C)=C/C=C/C(C)=C/C=C/C=C(C)/C=C/C=C(C)/C=C/C=C(\C)CCC=C(C)C
- all-trans-lycopene (MNXM1364638; chebi:15948), C40H56, charge 0, SMILES CC(C)=CCC/C(C)=C/C=C/C(C)=C/C=C/C(C)=C/C=C/C=C(C)/C=C/C=C(C)/C=C/C=C(\C)CCC=C(C)C
EC numbers: 1.14.99.-

The same reaction in each source database:
- ModelSEED rxn07349: Lycopene = H2 + 3,4-Dehydrolycopene
